alkane oxidation (MetaCyc pathway; reactions matched in BKMS-react)

1. fatty acid + NADPH + H+ + O2 = omega-hydroxy fatty acid + NADP+ + H2O
   enzyme:  (EC 1.14.13); alkane 1-monooxygenase (EC 1.14.15.3)
   note: natural substrates
   ids: MetaCyc RXN-4464; BRENDA BS186753
2. octadecanal + NAD+ + H2O = octadecanoic acid + NADH
   enzyme: aldehyde dehydrogenase (NAD+) (EC 1.2.1.3) [Homo sapiens ALDH1A1, ALDH1B1, ALDH3A2, ALDH3B2, ALDH7A1, ALDH9A1, ALDH2; Mus musculus Aldh1a1, Aldh1a7, Aldh1b1, Aldh3a2, Aldh3b2, Aldh3b3, Aldh7a1, Aldh9a1, Aldh2; Saccharomyces cerevisiae S288C ALD2, ALD3, HFD1; Arabidopsis thaliana ALDH22A1, ALDH2B4, ALDH2B7, ALDH2C4, ALDH3F1, ALDH3H1, ALDH3I1, ALDH7B4; Bacillus subtilis subsp. subtilis str. 168 ywdH, aldX, dhaS, aldY]; long-chain-aldehyde dehydrogenase (EC 1.2.1.48) [Homo sapiens ALDH3B1, ALDH3B2; Mus musculus Aldh3b1, Aldh3b2]
   note: natural substrates
   ids: MetaCyc RXN-4142; SABIO-RK 6803; BRENDA BS258138
3. long-chain alkane + dioxygen + reduced [NADPH-hemoprotein reductase] = long-chain fatty alcohol + oxidized [NADPH-hemoprotein reductase] + H2O
   enzyme:  (EC 1.14.14)
   note: natural substrates, generic, protein
   ids: MetaCyc RXN-4443
4. long-chain fatty alcohol + dioxygen = long-chain fatty aldehyde + hydrogen peroxide
   enzyme: long-chain-alcohol oxidase (EC 1.1.3.20) [Arabidopsis thaliana FAO1, FAO3, FAO4A, FAO4B]
   note: natural substrates
   ids: MetaCyc RXN-4444
5. omega-hydroxy fatty acid + dioxygen = omega-oxo fatty acid + hydrogen peroxide
   enzyme:  (EC 1.1.3)
   note: natural substrates
   ids: MetaCyc RXN-4465
6. omega-oxo fatty acid + H2O + NAD+ = alpha,omega-dicarboxylate + NADH + H+
   enzyme:  (EC 1.2.1)
   note: natural substrates
   ids: MetaCyc RXN-4466
Gene names in square brackets are Swiss-Prot proteins with that EC number.